6 reactions in ModelSEED biochemistry, ordered through shared intermediates.

1. Formate:tetrahydrofolate ligase (ADP-forming) (rxn00690): ATP + Formate + Tetrahydrofolate <=> ADP + Phosphate + 10-Formyltetrahydrofolate. EC 6.3.4.3; dG'0 -2.3 +/- 0.0 kcal/mol (openTECR)
2. 5,10-Methenyltetrahydrofolate 5-hydrolase (decyclizing) (rxn01211): H2O + 5-10-Methenyltetrahydrofolate <=> H+ + 10-Formyltetrahydrofolate. EC 3.5.4.9; dG'0 -0.4 +/- 1.3 kcal/mol (openTECR)
3. 5,10-methylenetetrahydrofolate:NADP+ oxidoreductase (rxn00907): NADP + 5-10-Methylenetetrahydrofolate <=> NADPH + 5-10-Methenyltetrahydrofolate. EC 1.5.1.5; dG'0 1.2 +/- 0.0 kcal/mol (openTECR)
4. unnamed reaction (rxn46861): ATP + Formate + THF-GLU-N <=> ADP + Phosphate. EC 6.3.4.3
5. unnamed reaction (rxn47599): NADP + METHYLENE-THF-GLU-N <=> NADPH + 5-10-METHENYL-THF-GLU-N. EC 1.5.1.5
6. unnamed reaction (rxn46254): H2O + 5-10-METHENYL-THF-GLU-N <=> H+ + FORMYL-THF-GLU-N. EC 3.5.4.9

The MetaCyc pathway above is formate assimilation into 5,10-methylenetetrahydrofolate.
Classes: Folate Transformations; Folate Biosynthesis; Autotrophic CO2 Fixation; CO2 Fixation; C1 Compound Utilization and Assimilation; Vitamin Biosynthesis; Cofactor, Prosthetic Group, Electron Carrier, and Vitamin Biosynthesis; Degradation/Utilization/Assimilation
Contained in: reductive acetyl coenzyme A pathway I (homoacetogenic bacteria); folate transformations II; folate transformations I; Methanobacterium thermoautotrophicum biosynthetic metabolism